Classical view of progressive linear cascades in the asymmetry-determining pathway
From cytoskeletal dynamics to organ asymmetry: a nonlinear, regulative pathway underlies left–right patterning. Gary McDowell, et al. Philos Trans R Soc Lond B Biol Sci. 2016 Dec 19;371(1710):20150409. PMC5104508, F1

Classical view of progressive linear cascades in the asymmetry-determining pathway. Numerous molecular components have now been implicated in the establishment of L or R identity of the two embryonic halves. The functional data testing knockdown and overexpression of each gene, followed by examination of the expression of downstream steps, have given rise to a view of the pathway as a linear progressive cascade of repressions and inductions, with variations between species (for example, the activation of Nodal by Notch/Delta represents the system in mouse and chick, but Notch/Delta actually inhibits Nodal in zebrafish and sea urchin). A core cassette is the promotion of ‘left’ by left-sided Sonic hedgehog (Shh) expression inducing Nodal and then Lefty and Pitx2, which ultimately sets the situs of the heart, while Activin repression of Shh on the right of the node promotes ‘right’ with the inactivation of Nodal and therefore derepression of Snail. Such a linear perspective predicts that defects in the expression of upstream genes will result in corresponding defects in their downstream targets, propagating errors towards organ heterotaxias. Recent data have indicated that this view of asymmetry is limited in two ways. Gene-regulatory networks on their own cannot distinguish spatial properties (cannot tell L from R or constrain geometry in any way), nor can they directly control the physical forces needed to shape organ morphogenesis. Moreover, a linear pathway does not correctly predict the many examples of progressive defect repair in the LR signalling that leads to organ situs. Thus, any such transcriptional network must be bookended by chiral physical elements upstream (to link the very first asymmetric transcriptional event to one side but not the other) and downstream (to shape the asymmetric organs); it must also include mechanisms for sensing aberrant gene expression and correcting downstream steps.

Text mining of the figure suggests these Homo sapiens genes: SHH, SMAD1, SMAD4, NODAL, FGF8, SMAD2, PITX2
